Pathway figure: Simple schematic of the proximal insulin signaling pathway in skeletal muscle of normal pregnancy and GDM
Paper: Metabolic Culprits in Obese Pregnancies and Gestational Diabetes Mellitus: Big Babies, Big Twists, Big Picture . Linda A. Barbour. Diabetes Care. 2019 May;42(5):718-726. PMC6489109, F1

Caption: Simple schematic of the proximal insulin signaling pathway in skeletal muscle of normal pregnancy and GDM. Insulin stimulates tyrosine phosphorylation (P) of the insulin receptor (IR), defective in GDM, which activates the insulin receptor to dock IRS-1. After IRS-1 is phosphorylated on tyrosine domains, it triggers the recruitment of PI 3-kinase, a critical enzyme for glucose transport into the cell. GDM women also have decreased tyrosine activation of IRS-1 and reduced IRS-1, in part due to increased serine phosphorylation that increases the degradation of IRS-1 and dampens the insulin signal. The increase in basal IRS-1 serine phosphorylation does not resolve in GDM women who show persistent glucose intolerance postpartum and are at highest risk for type 2 diabetes. PI 3-kinase is composed of a regulatory subunit (p85α) and a catalytic subunit (p110) that must form a heterodimer for PI 3-kinase activation to occur. When excess p85α monomers are stimulated by hPGH in normal pregnancy, it competes with the p85-p110 heterodimer for binding to IRS-1, thereby causing a decrease in the IRS-1–associated PI 3-kinase activity and reduction in GLUT-4 translocation to the plasma membrane. Elevated p85 reverses postpartum with the disappearance of hPGH.
